Organism: Nocardioides sp. (strain ATCC BAA-499 / JS614)

Member: Peroxynitrite isomerase, gene Noca_4252, UniProt A1SPL4, EC 5.99.-.-
  peroxynitrite => nitrate [RHEA:63116]
  Cofactors: heme b
  Evidence for the pathway: by sequence model

Pathway: Nitrogen metabolism in Nocardioides sp. (strain ATCC BAA-499 / JS614).
